Relations of Homo sapiens NPIPB4 in Comparative Toxicogenomics Database, through Pathway Commons

NPIPB4 is affected by Lactic Acid [PMID 30851411]; cadmium atom [PMID 35301059]; mono(2-ethyl-5-oxohexyl) phthalate [PMID 34478338]; temozolomide [PMID 31758290].